MCPH1 (microcephalin 1)
Signalling relations curated in SPIKE. Organism: Homo sapiens.

Upstream: H2AX activates (+) MCPH1 by physical interaction [Jeffers 2008, PMID 17599047]
Downstream: MCPH1 activates (+) SWI/SNF by physical interaction, acting on SMARCC2 [Peng 2009, PMID 19525936]
Downstream: MCPH1 activates (+) the BRCA2-RAD51 interaction by physical interaction, acting on BRCA2 [Wu 2009, PMID 19549900]
Downstream: MCPH1 activates (+) BRCA2 by physical interaction [Wu 2009, PMID 19549900]
Downstream: MCPH1 activates (+) the regulation of NBN by ATM by physical interaction, acting on ATM [Lin 2005, PMID 16217032]
Downstream: MCPH1 activates (+) the regulation of CHEK1 by E2F1 by transcription regulation, acting on E2F1 [Yang 2008, PMID 18660752]
Downstream: MCPH1 activates (+) the regulation of CASP7 by E2F1 by transcription regulation, acting on E2F1 [Yang 2008, PMID 18660752]
Downstream: MCPH1 activates (+) the regulation of TP73 by E2F1 by transcription regulation, acting on E2F1 [Yang 2008, PMID 18660752]
Downstream: MCPH1 activates (+) the regulation of APAF1 by E2F1 by physical interaction, acting on E2F1 [Yang 2008, PMID 18660752]
Downstream: MCPH1 activates (+) the regulation of BRCA1 by E2F1 by physical interaction, acting on E2F1 [Yang 2008, PMID 18660752]
Downstream: MCPH1 activates (+) BRCA1 [Xu 2004, PMID 15220350]
Interacts with: E2F2 (IP) [PMID 18660752]; Condensin II (IP) [PMID 18718915]; MCPH1 [PMID 18660752]; MCPH1 [PMID 18660752]; E2F1 (IP) [PMID 18660752]